Drug: Shakanzoto
KEGG drug D06978

[Properties]
- Component: Rehmannia root, Ophiopogon tuber, Cinnamon bark, Jujube, Ginseng, Hemp fruit, Ginger, Glycyrrhiza, (Gelatin | Asini corii collas)

[Efficacy]
- Analeptic

[Classification]
- Therapeutic category of drugs in Japan > 5  Crude drugs and Chinese medicine formulations > 52  Traditional Chinese medicines > 520  Traditional Chinese medicines > 5200  Traditional Chinese medicines
- Classification of Japanese OTC drugs > Kampo preparations > 78 Kampo formulas (210 formulas)
- Risk category of Japanese OTC drugs > Second-class OTC drugs > TCM formulas > Shakanzoto
- Traditional Chinese Medicine in Japan > Formulas > Formulas for replenishing Ying > Formulas for replenishing Ying

[Comment]
- Therapeutic category: 5200
- Product: D06978<JP>

[Cross-references]
- PubChem: 51091320
